Cytochrome P450 2A6 (gene CYP2A6, UniProt Q45UD5, BMDBP01451)

Organism: Bos taurus
Type: enzyme
General function: Involved in electron carrier activity

Associated metabolites:
Heme